Organism: Homo sapiens
Source: HPA subcellular, additional location

Members (2):
- INPP5E, PDLIM5

Category: Focal adhesion sites;Nucleoplasm